3-Keto-beta-D-galactose (cpd03193) in ModelSEED biochemistry

formula C6H10O6, charge 0, mass 178.0; SMILES O=C1[C@@H](O)[C@H](O)O[C@H](CO)[C@@H]1O; InChIKey APIQNBNBIICCON-FKMSRSAHSA-N

Synonyms: 3-dehydro-beta-D-galactose; beta-D-xylo-hexopyranos-3-ulose

KEGG C05394; MetaCyc CPD-1242; ChEBI 27453

Formed in:
- NADP + beta D-Galactose <=> NADPH + H+ + 3-Keto-beta-D-galactose (rxn02233, EC 1.1.1.-)
- H2O + 3-Ketolactose <=> beta-D-Glucose + 3-Keto-beta-D-galactose (rxn03273, EC 3.2.1.23)
- NADPH + beta D-Galactose => NADP + 3 H+ + 3-Keto-beta-D-galactose (rxn06315, EC 1.1.1.-)
- H2O => beta-D-Glucose + 3-Keto-beta-D-galactose (rxn07064, EC 3.2.1.23)
- NAD + beta D-Galactose <=> NADH + H+ + 3-Keto-beta-D-galactose (rxn28788)
- H2O + 3-Ketolactose => D-Glucose + 3-Keto-beta-D-galactose (rxn42621, EC 3.2.1.23)
- NADP + Galactose <=> NADPH + H+ + 3-Keto-beta-D-galactose (rxn45925)
- H2O + 3'-ketolactose <=> beta-D-Glucose + 3-Keto-beta-D-galactose (rxn50240)